Measured equilibrium constants and enthalpies of enzyme-catalysed reactions
ATP(aq) + myosin light chain(aq) = ADP(aq) + myosin light chain phosphate(aq)
  85GEU/MAY Method: radioactivity.
  - K' 59, T 303.15 K, pH 7.2, rating B

Thermodynamics of the reactions of myosin-light-chain kinase (EC 2.7.1.117), NIST TECRDB.